BioModels BIOMD0000000967: McLean1991 - Behaviour of HIV in the presence of zidovudine

Organism: Human immunodeficiency virus; Homo sapiens
Publication: PMID 1677807
Annotated as: NCIT:C16118, NCIT:C3108

A new mechanism is proposed for the apparent breakthrough of HIV that occurs approximately 6 months after the commencement of therapy with zidovudine (AZT). Using a simple mathematical model of the interacting population dynamics of HIV and its major host cell in the circulation (the CD4+ lymphocyte), predicted patterns of HIV plasma viraemia in the weeks following treatment with zidovudine are generated. These are in close agreement with observed patterns despite the fact that the model contains no mechanisms for the development of drug-resistant strains of virus. It is suggested that the patterns of viral abundance observed during the first 6 months after treatment may be the result of non-linearities in the interactions between HIV and CD4+ cells, and that it is only after the first post-treatment burst of viral production that drug resistance plays an important role.

Compartments: Blood (size 1) NCIT:C12434

Species
- R: initial 1e+08; CL:0000912
- L: initial 1e+06; CL:0000912
- E: initial 0; CL:0000912
- V: initial 7e+06

Reactions
1. R Death: R => (nothing)
   rate = Blood * u * R
   GO:0016265
2. R Birth: (nothing) => R
   modifier: V (lowers the rate)
   rate = Blood * Rate_Law_for_R_Birth(T, k, V)
   GO:0042093
3. R to L: R => L
   modifier: V (raises the rate)
   rate = Blood * Rate_Law_for_R_to_L(p, beta, R, V, z)
   NCIT:C3108
4. R to E: R => E
   modifier: V (raises the rate)
   rate = Blood * Rate_Law_for_R_to_E(p, beta, V, R, z)
   NCIT:C3108
5. L Death: L => (nothing)
   rate = Blood * u * L
   GO:0016265
6. L to E: L => E
   rate = Blood * alpha * L
   NCIT:C160241
7. E Death: E => (nothing)
   rate = Blood * delta * E
   GO:0016265
8. V Death: V => (nothing)
   rate = Blood * sigma * V
   GO:0016265
9. V Creation: (nothing) => V
   modifier: E (raises the rate)
   rate = Blood * Rate_Law_for_V_Creation(E, pi)
   GO:0019076

Functions
- Rate_Law_for_R_Birth(T, k, V) = T / (1 + k * V)
- Rate_Law_for_R_to_L(p, beta, R, V, z) = p * (1 - z) * beta * R * V
- Rate_Law_for_V_Creation(E, p) = p * E
- Rate_Law_for_R_to_E(p, beta, V, R, z) = (1 - p) * (1 - z) * beta * V * R

Parameters
u = 0.04; T = 2e+08; delta = 16; pi = 300; p = 0.2 1; alpha = 0.288; k = 4.31e-06; beta = 2.05e-09; sigma = 3.75; z = 0.9